C11orf96 (Homo sapiens): relations recorded in Comparative Toxicogenomics Database

C11orf96 is affected by FR900359 [PMID 37730182].